hsa-miR-4729
Homo sapiens, miRTarBase

Content: experimentally tested microRNA to target interactions; genes are those of the organism named

Weak evidence from HITS-CLIP, PMID 19536157 (6):
- DEFB105B (defensin beta 105B)
- CNOT6 (CCR4-NOT transcription complex subunit 6)
- TXNDC17 (thioredoxin domain containing 17)
- SMC2 (structural maintenance of chromosomes 2)
- DEFB105A (defensin beta 105A)
- CKAP2L (cytoskeleton associated protein 2L)

Weak evidence from HITS-CLIP, PMID 21572407 (2):
SLC30A7, TSPAN6

Weak evidence from HITS-CLIP, PMID 23313552 (6):
DCAF15 FBXO9 LYPD3 MRPS30 YAP1 ZNF267

Weak evidence from HITS-CLIP, PMID 23824327 (27):
MPLKIP CHD4 PRKAA2 GNB4 PSPH FGFBP3 EID1 POFUT4 RAB11FIP1 TNRC6B TSPAN14 ADAMTS8 NUDT21 MDC1 ALKBH4 RBFOX2 POLA2 TIGD2 PROK2 ZBTB33 LIMS4 HSD3B1 STPG1 TGFBRAP1 LIMS3
MEAK7 GPRIN3

Weak evidence from HITS-CLIP, PMID 27418678 (3):
KCNK2, CYFIP2, KCTD16

Weak evidence from PAR-CLIP, HITS-CLIP, PMID 21572407 (1):
- DBN1 (drebrin 1)

Weak evidence from PAR-CLIP, PMID 20371350 (14):
- ALG10B (ALG10 alpha-1,2-glucosyltransferase B)
- ARHGDIA (Rho GDP dissociation inhibitor alpha)
- CDADC1 (cytidine and dCMP deaminase domain containing 1)
- DDAH1 (dimethylarginine dimethylaminohydrolase 1)
- HNRNPDL (heterogeneous nuclear ribonucleoprotein D like)
- HSPA1B (heat shock protein family A (Hsp70) member 1B)
- NUFIP2 (nuclear FMR1 interacting protein 2)
- PRKAG1 (protein kinase AMP-activated non-catalytic subunit gamma 1)
- PRP4K (pre-mRNA processing factor kinase PRP4K)
- YWHAH (tyrosine 3-monooxygenase/tryptophan 5-monooxygenase activation protein eta)
- ZNF117 (zinc finger protein 117)
- ZNF138 (zinc finger protein 138)
- ZNF703 (zinc finger protein 703)
- ZNF83 (zinc finger protein 83)

Weak evidence from PAR-CLIP, PMID 21572407 (25):
- CSRNP3 (cysteine and serine rich nuclear protein 3)
- RREB1 (ras responsive element binding protein 1)
- TMEM167A (transmembrane protein 167A)
- TM7SF3 (transmembrane 7 superfamily member 3)
- DUSP8 (dual specificity phosphatase 8)
- ZFP37 (ZFP37 zinc finger protein)
- FAM3C (FAM3 metabolism regulating signaling molecule C)
- RPF2 (ribosome production factor 2 homolog)
- KRABD4 (KRAB domain containing 4)
- YY1 (YY1 transcription factor)
- TNFRSF21 (TNF receptor superfamily member 21)
- RAG1 (recombination activating 1)
- ARIH1 (ariadne RBR E3 ubiquitin protein ligase 1)
- DCTPP1 (dCTP pyrophosphatase 1)
- ITGA1 (integrin subunit alpha 1)
- ATXN1 (ataxin 1)
- ZFHX3 (zinc finger homeobox 3)
- LIMS1 (LIM zinc finger domain containing 1)
- MDM2 (MDM2 proto-oncogene)
- SYNCRIP (synaptotagmin binding cytoplasmic RNA interacting protein)
- USP28 (ubiquitin specific peptidase 28)
- ASH1L (ASH1 like histone lysine methyltransferase)
- RPS6KA3 (ribosomal protein S6 kinase A3)
- SLC35D4 (solute carrier family 35 member D4)
- MED17 (mediator complex subunit 17)

Weak evidence from PAR-CLIP, PMID 22012620 (16):
- TMEM220 (transmembrane protein 220)
- OLAH (oleoyl-ACP hydrolase)
- PARP15 (poly(ADP-ribose) polymerase family member 15)
- INIP (INTS3 and NABP interacting protein)
- SENP6 (SUMO specific peptidase 6)
- TRUB1 (TruB pseudouridine synthase family member 1)
- DNTTIP2 (deoxynucleotidyltransferase terminal interacting protein 2)
- MPZL3 (myelin protein zero like 3)
- PPIL3 (peptidylprolyl isomerase like 3)
- AMOTL1 (angiomotin like 1)
- TMLHE (trimethyllysine hydroxylase, epsilon)
- FGF2 (fibroblast growth factor 2)
- ZNF331 (zinc finger protein 331)
- MTFR1L (mitochondrial fission regulator 1 like)
- LPP (LIM domain containing preferred translocation partner in lipoma)
- SLC39A14 (solute carrier family 39 member 14)

Weak evidence from PAR-CLIP, PMID 22100165 (7):
BTD CRACD DEK LBR SANBR TNFAIP3 ZBTB37

Weak evidence from PAR-CLIP, PMID 22291592 (1):
- ARF6 (ARF GTPase 6)

Weak evidence from PAR-CLIP, PMID 23446348 (10):
- CALM1 (calmodulin 1)
- H3-3B (H3.3 histone B)
- KCTD15 (potassium channel tetramerization domain containing 15)
- MYADM (myeloid associated differentiation marker)
- NAGK (N-acetylglucosamine kinase)
- PHIP (PHIP subunit of CUL4-Ring ligase complex)
- RPL9 (ribosomal protein L9)
- SENP3 (SUMO specific peptidase 3)
- ZMYM2 (zinc finger MYM-type containing 2)
- ZNF268 (zinc finger protein 268)

Weak evidence from PAR-CLIP, PMID 23592263 (12):
IL6ST HSPA5 GXYLT1 RNF11 REL SLC16A7 CDKN1B DNAJB4 SET SPNS1 XIAP OLIG3

Weak evidence from PAR-CLIP, PMID 24398324 (1):
- TLK1 (tousled like kinase 1)

Weak evidence from PAR-CLIP, PMID 26701625 (2):
- EIF1AD (eukaryotic translation initiation factor 1A domain containing)
- ILF3 (interleukin enhancer binding factor 3)

Weak evidence from PAR-CLIP, PMID 27292025 (5):
CXCL5 OTUD3 TMEM138 TNS1 ZBTB34
